Wnt

Organism: Homo sapiens
Source: NetPath (Pathway Commons 12)

Steps (the source gives no order; links and order are inferred where one step's product is used by another):

Reaction 1: Transport
Moves between compartments (not named in the source): CTNNB1
PMID: 16799642, 15871688, 15067127, 15721290, 16621789, 15615777, 15342948, 19109969, 17717053, 19034970
Leads to: step 2

Reaction 2: Transport
Moves between compartments (not named in the source): CTNNB1
PMID: 20103596
Leads to: step 3

Reaction 3: Transport
Moves between compartments (not named in the source): CTNNB1
PMID: 17156404
Leads to: step 2

Reaction 4: Binding
Participants: TCF4, CTNNB1:BCL9 [Nucleus]
Where:
  CTNNB1:BCL9 = complex of CTNNB1, BCL9
PMID: 11955446

Reaction 5: Binding
Participants: SLC9A3R1 (NHERF1), FZD4
PMID: 20802536

Reaction 6: Binding
Participants: AXIN2, GSK3B
PMID: 9554852

Reaction 7: Binding
Participants: PRKCG, DVL2
PMID: 12958364

Reaction 8: Binding
Participants: TCF4, CTBP2
PMID: 12711682

Reaction 9: Binding
Participants: CTNNB1, LEF1
PMID: 9065403, 10085258

Reaction 10: Binding
Participants: PPP1R1B, PPP1CA
PMID: 19651774

Reaction 11: Binding
Participants: CTNNB1, NLK:LEF1 [Nucleus]
Where:
  NLK:LEF1 = complex of NLK, LEF1
PMID: 12556497

Reaction 12: Binding
Participants: NLK, TCF4
PMID: 12556497

Reaction 13: Binding
Participants: NLK, LEF1
PMID: 12556497

Reaction 14: Binding
Participants: DVL1, SMAD1
PMID: 16621789

Reaction 15: Binding
Participants: WNT7A, FZD5
PMID: 18230341, 18567805

Reaction 16: Binding
Participants: WNT4, SFRP2
PMID: 9853965

Reaction 17: Binding
Participants: CTNNB1, TCF4
PMID: 9488439

Reaction 18: Binding
Participants: CTNNB1, TCF3
PMID: 9488439

Reaction 19: Binding
Participants: CTBP1, TCF7L2
PMID: 12711682

Reaction 20: Binding
Participants: WNT4, SFRP1
PMID: 11287180

Reaction 21: Binding
Participants: WNT1, SFRP1
PMID: 10523516

Reaction 22: Transport
Moves between compartments (not named in the source): DVL2
PMID: 15720724

Reaction 23: Binding
Participants: AXIN2, CTNNB1
PMID: 9554852

Reaction 24: Binding
Participants: CTNNB1, BCL9
PMID: 11955446, 15371335

Reaction 25: Binding
Participants: FZD6, WNT4
PMID: 15265686

Reaction 26: Transport
Moves between compartments (not named in the source): MAPK1
PMID: 15615777, 16251184

Reaction 27: Binding
Participants: DVL1
PMID: 10330181

Reaction 28: Binding
Participants: RAC1, DVL2:DIXDC1 [cytoplasm]
Where:
  DVL2:DIXDC1 = complex of DVL2, DIXDC1
PMID: 15262978

Reaction 29: Binding
Participants: DIXDC1, MAP2K4
PMID: 15262978

Reaction 30: Binding
Participants: DIXDC1, DVL2
PMID: 15262978

Reaction 31: Binding
Participants: AXIN1, DIXDC1
PMID: 15262978

Reaction 32: Binding
Participants: APC:CTNNB1 [cytoplasm], JUP
Where:
  APC:CTNNB1 = complex of APC, CTNNB1
PMID: 8628279

Reaction 33: Binding
Participants: CDH1, CTNNB1
PMID: 19244247, 10085258

Reaction 34: Binding
Participants: LRP6
PMID: 12897152

Reaction 35: Binding
Participants: DVL1, ARRB1
PMID: 11742073

Reaction 36: Binding
Participants: ARRB1, DVL2
PMID: 11742073

Reaction 37: Binding
Participants: FZD1, LRP6
PMID: 14739301

Reaction 38: Binding
Participants: WNT3, FZD1
PMID: 10557084

Reaction 39: Binding
Participants: FZD4, WNT3A
PMID: 19020754

Reaction 40: Binding
Participants: FZD9, WNT2
PMID: 19038973

Reaction 41: Binding
Participants: GSK3B, AXIN1:APC [cytoplasm]
Where:
  AXIN1:APC = complex of AXIN1, APC
PMID: 10228155

Reaction 42: Binding
Participants: CTNNB1, SOX1
PMID: 15110721

Reaction 43: Binding
Participants: AXIN1:CTNNB1 [cytoplasm], GSK3B
Where:
  AXIN1:CTNNB1 = complex of AXIN1, CTNNB1
PMID: 9501208

Reaction 44: Binding
Participants: PPP2CA, AXIN1
PMID: 10644691, 9920888

Reaction 45: Binding
Participants: PIN1, CTNNB1
PMID: 11533658

Reaction 46: Binding
Participants: DVL2, RAC1
PMID: 12533515

Reaction 47: Binding
Participants: FZD1, LRP1
PMID: 14739301

Reaction 48: Binding
Participants: DVL1, RAC1
PMID: 12533515

Reaction 49: Binding
Participants: AXIN1, MAP2K4
PMID: 15262978

Reaction 50: Binding
Participants: LRP6, FZD8
PMID: 11029007, 11448771

Reaction 51: Binding
Participants: AXIN1, CTNNB1
PMID: 9501208

Reaction 52: Binding
Participants: CTNNB1, APC
PMID: 8628279

Reaction 53: Binding
Participants: LRP5, FZD8
PMID: 11448771

Reaction 54: Binding
Participants: AXIN1, MAP3K1
PMID: 15262978

Reaction 55: Binding
Participants: DIXDC1, AXIN1:MAP3K4 [cytoplasm]
Where:
  AXIN1:MAP3K4 = complex of AXIN1, MAP3K4
PMID: 15262978

Reaction 56: Binding
Participants: FZD2, ROR2
PMID: 12839624

Reaction 57: Binding
Participants: WNT1, FZD1
PMID: 10557084

Reaction 58: Binding
Participants: ROR2, WNT5A
PMID: 15388793, 12839624, 18287027, 18762249

Reaction 59: Binding
Participants: WNT3A, FZD1
PMID: 14739301, 10557084

Reaction 60: Binding
Participants: WNT1, LRP6
PMID: 11029007, 11448771

Reaction 61: Binding
Participants: RHOA, DAAM1
PMID: 11779461

Reaction 62: Binding
Participants: DVL2, RHOA
PMID: 12533515

Reaction 63: Binding
Participants: FRAT1, AXIN1:DVL1:GSK3B [cytoplasm]
Where:
  AXIN1:DVL1:GSK3B = complex of AXIN1, DVL1, GSK3B
PMID: 10428961

Reaction 64: Binding
Participants: DVL1, FRAT1
PMID: 10428961

Reaction 65: Binding
Participants: LRP6, AXIN1
PMID: 12897152

Reaction 66: Binding
Participants: GSK3B, AXIN1
PMID: 9501208

Reaction 67: Binding
Participants: AXIN1, DVL2
PMID: 10329628

Reaction 68: Binding
Participants: WNT2, FZD1
PMID: 10557084

Reaction 69: Binding
Participants: DKK1, LRP5
PMID: 11448771

Reaction 70: Binding
Participants: DKK1, LRP6
PMID: 20093360, 11448771

Reaction 71: Binding
Participants: GCKR, DVL1:GSK3B:AKT1:ARHGEF4 [cytoplasm]
Where:
  DVL1:GSK3B:AKT1:ARHGEF4 = complex of DVL1, GSK3B, AKT1, ARHGEF4
PMID: 16914735

Reaction 72: Binding
Participants: GSK3B, FRAT2
PMID: 15073180

Reaction 73: Binding
Participants: AXIN1, DVL1
PMID: 11278246, 10428961, 11113207

Reaction 74: Binding
Participants: AKT1, GSK3B:AXIN1 [cytoplasm]
Where:
  GSK3B:AXIN1 = complex of GSK3B, AXIN1
PMID: 11278246

Reaction 75: Binding
Participants: AXIN2, APC
PMID: 9554852

Reaction 76: Binding
Participants: ROR2, FZD5
PMID: 12839624

Reaction 77: Binding
Participants: WNT4:WNT5B:WNT9A:WNT7A:WNT5A:WNT3A [extracellular region], WIF1
Where:
  WNT4:WNT5B:WNT9A:WNT7A:WNT5A:WNT3A = complex of WNT4, WNT5B, WNT9A, WNT7A, WNT5A, WNT3A, WNT11
PMID: 19755491

Reaction 78: Binding
Participants: RSPO1, FZD8
PMID: 17976036

Reaction 79: Binding
Participants: LRP6, RSPO1
PMID: 17400545, 17976036

Reaction 80: Binding
Participants: AXIN1:DVL3 [cytoplasm], DAB2
Where:
  AXIN1:DVL3 = complex of AXIN1, DVL3
PMID: 12805222

Reaction 81: Binding
Participants: AXIN1, DVL3
PMID: 12805222

Reaction 82: Binding
Participants: AXIN1:GSK3B:APC [cytoplasm], BTRC
Where:
  AXIN1:GSK3B:APC = complex of AXIN1, GSK3B, APC
PMID: 10228155

Reaction 83: Binding
Participants: AXIN1, DAB2
PMID: 12805222

Reaction 84: Binding
Participants: AXIN1, APC
PMID: 10228155

Reaction 85: Binding
Participants: DVL3, DAB2
PMID: 12805222

Reaction 86: Binding
Participants: LRP6, FZD8:WNT3A [extracellular region]
Where:
  FZD8:WNT3A = complex of FZD8, WNT3A
PMID: 20093360

Reaction 87: Binding
Participants: LRP6, WNT3A
PMID: 19910923, 20093360, 12897152, 15459103

Reaction 88: Binding
Participants: AXIN1, LRP5
PMID: 11336703

Reaction 89: Binding
Participants: WNT1, LRP5
PMID: 11336703

Reaction 90: Binding
Participants: RSPO3, FZD8
PMID: 17976036

Reaction 91: Binding
Participants: RSPO3, WNT1
PMID: 17976036

Reaction 92: Binding
Participants: RSPO2, WNT1
PMID: 17976036

Reaction 93: Binding
Participants: WNT1, RSPO1
PMID: 17976036

Reaction 94: Binding
Participants: WNT3A:DKK1:MESDC2 [cytoplasm], LRP6
Where:
  WNT3A:DKK1:MESDC2 = complex of WNT3A, DKK1, MESDC2
PMID: 19339249

Reaction 95: Binding
Participants: CDH2, LRP6
PMID: 19075000

Reaction 96: Binding
Participants: LRP5, CDH2:AXIN1 [plasma membrane]
Where:
  CDH2:AXIN1 = complex of CDH2, AXIN1
PMID: 19075000

Reaction 97: Binding
Participants: FRAT1, LRP5
PMID: 15699046

Reaction 98: Binding
Participants: FZD4, ARRB2
PMID: 12958364

Reaction 99: Binding
Participants: DVL2, FZD4
PMID: 12958364, 208025361

Reaction 100: Binding
Participants: LRP6, WNT9B
PMID: 20093360

Reaction 101: Binding
Participants: FZD8, WNT5B
PMID: 20093360

Reaction 102: Binding
Participants: FZD8, WNT5A
PMID: 20093360

Reaction 103: Binding
Participants: FZD8, WNT3A
PMID: 20093360

Reaction 104: Binding
Participants: WNT5A, FRZB
PMID: 9326585

Reaction 105: Binding
Participants: WNT7B, FZD10
PMID: 15923619

Reaction 106: Binding
Participants: NLK:CHD7:SETDB1, PPARG
Where:
  NLK:CHD7:SETDB1 = complex of NLK, CHD7, SETDB1
PMID: 17952062

Reaction 107: Binding
Participants: DVL2, ARRB2
PMID: 12958364

Reaction 108: Binding
Participants: AXIN1, CSNK1A1
PMID: 11955436

Reaction 109: Binding
Participants: PRKCB, DVL2
PMID: 12958364

Reaction 110: Binding
Participants: DVL2, PRKCA
PMID: 12958364

Reaction 111: Binding
Participants: WNT7B, FZD4
PMID: 15923619

Reaction 112: Binding
Participants: WNT7B, FZD1
PMID: 15923619

Reaction 113: Binding
Participants: WNT7A, FZD9
PMID: 15705594

Reaction 114: Binding
Participants: WNT5A, KL
PMID: 17690294

Reaction 115: Binding
Participants: WNT4, KL
PMID: 17690294

Reaction 116: Binding
Participants: KL, WNT1
PMID: 17690294

Reaction 117: Binding
Participants: GSK3B:APC [cytoplasm], ILK
Where:
  GSK3B:APC = complex of GSK3B, APC
PMID: 16799642

Reaction 118: Binding
Participants: CDK6, CTNNB1
PMID: 17208333

Reaction 119: Binding
Participants: CCND1, CTNNB1
PMID: 17208333

Reaction 120: Binding
Participants: WNT4, WIF1
PMID: 15555925

Reaction 121: Binding
Participants: WNT7A, SFRP4
PMID: 18567805

Reaction 122: Binding
Participants: WNT7A, FZD10
PMID: 18567805

Reaction 123: Binding
Participants: WNT7A, FZD5:FZD10 [extracellular region]
Where:
  FZD5:FZD10 = complex of FZD5, FZD10
PMID: 18567805

Reaction 124: Binding
Participants: FZD7, WNT7A
PMID: 19497282

Reaction 125: Binding
Participants: FZD6, SFRP1
PMID: 10347172

Reaction 126: Binding
Participants: WNT1:WNT2 [extracellular region], SFRP1
Where:
  WNT1:WNT2 = complex of WNT1, WNT2
PMID: 10347172

Reaction 127: Binding
Participants: ROR1, WNT3
PMID: 15388793

Reaction 128: Binding
Participants: WNT5A, LRP6
PMID: 19056682

Reaction 129: Binding
Participants: AXIN1:CTNNB1 [cytoplasm], BTRC
PMID: 10228155

Reaction 130: Binding
Participants: ROR2, WNT3A
PMID: 18762249

Reaction 131: Binding
Participants: RYK:FZD8 [extracellular region], WNT1
Where:
  RYK:FZD8 = complex of RYK, FZD8
PMID: 15454084

Reaction 132: Binding
Participants: FZD8, WNT1
PMID: 15454084

Reaction 133: Binding
Participants: FZD7, WNT3
PMID: 18313787

Reaction 134: Binding
Participants: WNT5A, SFRP2
PMID: 17462603

Reaction 135: Binding
Participants: WNT3A, SFRP1
PMID: 17462603

Reaction 136: Binding
Participants: WNT3A, FRZB
PMID: 17462603

Reaction 137: Binding
Participants: WNT3A, SFRP2
PMID: 19109969, 17462603

Reaction 138: Binding
Participants: FZD3, WNT2
PMID: 19038973

Reaction 139: Binding
Participants: WNT3A, FZD5
PMID: 17117926

Reaction 140: Transport
Moves between compartments (not named in the source): DVL2
PMID: 15720724

Reaction 141: Transport
Moves between compartments (not named in the source): MAP3K7
PMID: 15082531

Reaction 142: Transport
Moves between compartments (not named in the source): AXIN1
PMID: 11336703

Reaction 143: Binding
Participants: JUP, CTNNB1:CDH2 [cytoplasm]
Where:
  CTNNB1:CDH2 = complex of CTNNB1, CDH2
PMID: 8120095

Reaction 144: Binding
Participants: CTNNB1, CDH2
PMID: 8120095

Reaction 145: Binding
Participants: ROR2
PMID: 18615587

Reaction 146: Binding
Participants: WNT5A, SFRP1
PMID: 17462603, 19300477

Reaction 147: Binding
Participants: FZD2, WNT3A
PMID: 19910923

Reaction 148: Binding
Participants: FZD2, WNT5A
PMID: 19910923

Reaction 149: Binding
Participants: WNT3A, RYK
PMID: 15454084

Reaction 150: Binding
Participants: RYK, WNT1
PMID: 15454084

Reaction 151: Binding
Participants: RSPO1, KREMEN1
PMID: 17804805

Reaction 152: Binding
Participants: NFATC2, CSNK1A1
PMID: 16880514

Reaction 153: Binding
Participants: ROR1, WNT5A
PMID: 18287027

Reaction 154: Binding
Participants: WNT7A, ROR2
PMID: 15388793

Reaction 155: Binding
Participants: WNT6, ROR2
PMID: 15388793

Reaction 156: Binding
Participants: ROR2, WNT5B
PMID: 15388793, 19486338

Reaction 157: Binding
Participants: DVL1, PIP5K1B:PI4K2A
Where:
  PIP5K1B:PI4K2A = complex of PIP5K1B, PI4K2A
PMID: 19561074

Reaction 158: Binding
Participants: WNT3A, ROR2
PMID: 15388793

Reaction 159: Binding
Participants: WNT3, ROR2
PMID: 15388793

Reaction 160: Binding
Participants: CSNK1A1:CTNNB1 [cytoplasm], AXIN1
Where:
  CSNK1A1:CTNNB1 = complex of CSNK1A1, CTNNB1
PMID: 19244247

Reaction 161: Binding
Participants: GSK3B, APC:CTNNB1 [cytoplasm]
PMID: 8638126

Reaction 162: Binding
Participants: ROR2, WNT1
PMID: 15388793, 18762249

Reaction 163: Binding
Participants: LRP6, RSPO3
PMID: 17976036

Reaction 164: Binding
Participants: KL, WNT3
PMID: 17690294

Reaction 165: Binding
Participants: WNT4, ROR2
PMID: 15388793

Reaction 166: Binding
Participants: ROR2, WNT2
PMID: 15388793

Reaction 167: Binding
Participants: CHRNA7, APC
PMID: 17507554

Reaction 168: Binding
Participants: FZD3, WNT5A
PMID: 17804197

Reaction 169: Binding
Participants: WNT5A, GPC3
PMID: 14610063

Reaction 170: Transport
Moves between compartments (not named in the source): ROR2
PMID: 19802008

Reaction 171: Binding
Participants: CSNK1E, DVL1
PMID: 14966280

Reaction 172: Phosphorylation
DVL2 → DVL2 {phosphorylated} [cytoplasm]
Catalyst: PRKCG
PMID: 12958364

Reaction 173: Phosphorylation
DVL3 → DVL3 {phosphorylated} [cytoplasm]

Reaction 174: Phosphorylation
APC → APC {phosphorylated} [cytoplasm]
Catalyst: CSNK1E:GSK3B [cytoplasm]
Where:
  CSNK1E:GSK3B = complex of CSNK1E, GSK3B
PMID: 15327768

Reaction 175: Phosphorylation
PRKCD → PRKCD {phosphorylated} [plasma membrane]

Reaction 176: Phosphorylation
NLK → NLK {phosphorylated} [cytoplasm]
Catalyst: NLK
PMID: 10391247, 12482967

Reaction 177: Phosphorylation
PPP1R1B → PPP1R1B {O-phospho-L-threonine at 34} [cytoplasm]
Catalyst: PRKACA
PMID: 19651774

Reaction 178: Phosphorylation
DVL3 → DVL3 {phosphorylated} [cytoplasm]
Catalyst: CSNK1D
PMID: 17244647

Reaction 179: Phosphorylation
DVL1 → DVL1 {phosphorylated} [cytoplasm]
Catalyst: CSNK1E
PMID: 14966280

Reaction 180: Phosphorylation
ROR2 → ROR2 {phosphorylated} [cytoplasm]
Catalyst: GSK3B
PMID: 17986005

Reaction 181: Phosphorylation
MAP3K1 → MAP3K1 {phosphorylated} [cytoplasm]

Reaction 182: Phosphorylation
LRP5 → LRP5 {phosphorylated} [plasma membrane]

Reaction 183: Phosphorylation
CTNNB1 → CTNNB1 {phosphorylated} [cytoplasm]
Catalyst: CSNK1A1
PMID: 19244247

Reaction 184: Phosphorylation
LRP6 → LRP6 {O-phospho-L-threonine at 1479, O-phospho-L-serine at 1490} [cytoplasm]
Catalyst: GSK3A
PMID: 18606139, 17400545, 17804805, 17569865, 18400942, 19056682

Reaction 185: Phosphorylation
PRKCA → PRKCA {phosphorylated} [cytoplasm]

Reaction 186: Phosphorylation
DVL3 → DVL3 {phosphorylated} [cytoplasm]
Catalyst: CSNK1E
PMID: 17244647

Reaction 187: Phosphorylation
DVL3 → DVL3 {phosphorylated} [cytoplasm]
Catalyst: MARK2
PMID: 11433294

Reaction 188: Phosphorylation
GSK3B → GSK3B {s at 9} [cytoplasm]

Reaction 189: Phosphorylation
DVL1 → DVL1 {phosphorylated} [cytoplasm]

Reaction 190: Phosphorylation
PRKCE → PRKCE {phosphorylated} [cytoplasm]

Reaction 191: Phosphorylation
RAF1 → RAF1 {O-phospho-L-serine at 338} [cytoplasm]

Reaction 192: Phosphorylation
LEF1 → LEF1 {O-phospho-L-serine at 166, O-phospho-L-threonine at 155} [Nucleus]
Catalyst: NLK
PMID: 12556497, 12482967

Reaction 193: Phosphorylation
YES1 → YES1 {phosphorylated} [plasma membrane]

Reaction 194: Phosphorylation
CTNNB1 → CTNNB1 {O-phospho-L-serine at 45} [cytoplasm]
Catalyst: CSNK1A1
PMID: 11955436

Reaction 195: Phosphorylation
DVL2 → DVL2 {phosphorylated} [cytoplasm]
Catalyst: PRKCA
PMID: 12958364

Reaction 196: Phosphorylation
ROR2 → ROR2 {phosphorylated} [cytoplasm]

Reaction 197: Phosphorylation
DVL2 → DVL2 {phosphorylated} [cytoplasm]
Catalyst: CSNK1E
PMID: 17244647

Reaction 198: Phosphorylation
AKT1 → AKT1 {O-phospho-L-serine at 473, O-phospho-L-threonine at 308} [cytoplasm]

Reaction 199: Phosphorylation
MAPK3 → MAPK3 {phosphorylated} [cytoplasm]

Reaction 200: Phosphorylation
YWHAB → YWHAB {phosphorylated} [cytoplasm]
Catalyst: ROR2
PMID: 18615587

Reaction 201: Phosphorylation
PRKCH → PRKCH {phosphorylated} [cytoplasm]

Reaction 202: Phosphorylation
CTNNB1 → CTNNB1 {O-phospho-L-serine at 37, O-phospho-L-threonine at 41, O-phospho-L-serine at 45} [cytoplasm]

Reaction 203: Phosphorylation
MAPK8 → MAPK8 {phosphorylated} [cytoplasm]

Reaction 204: Phosphorylation
MAP3K7 → MAP3K7 {phosphorylated} [cytoplasm]
Catalyst: MAP3K7
PMID: 14960582, 12482967

Reaction 205: Phosphorylation
PAX2 → PAX2 {phosphorylated}
Catalyst: MAPK8
PMID: 11700324

Reaction 206: Phosphorylation
DVL1 → DVL1 {phosphorylated} [Cytosol]

Reaction 207: Phosphorylation
RPS6KB2 → RPS6KB2 {O-phospho-L-threonine at 389} [Nucleus]

Reaction 208: Phosphorylation
CSNK1E → CSNK1E {phosphorylated} [cytoplasm]

Reaction 209: Phosphorylation
TCF4 → TCF4 {O-phospho-L-threonine at 189, O-phospho-L-threonine at 178} [Nucleus]
Catalyst: NLK
PMID: 12556497

Reaction 210: Phosphorylation
DVL2 → DVL2 {phosphorylated} [cytoplasm]
Catalyst: PRKCB
PMID: 12958364

Reaction 211: Phosphorylation
DVL2 → DVL2 {phosphorylated} [cytoplasm]

Reaction 212: Phosphorylation
CTNNB1 → CTNNB1 {O-phospho-L-serine at 37, O-phospho-L-serine at 33, O-phospho-L-threonine at 41, O-phospho-L-serine at 45} [cytoplasm]
Catalyst: GSK3B
PMID: 9233789, 11955436

Reaction 213: Phosphorylation
DVL2 → DVL2 {phosphorylated} [cytoplasm]
Catalyst: CSNK1D
PMID: 17244647

Reaction 214: Phosphorylation
MAPK1 → MAPK1 {phosphorylated} [cytoplasm]

Reaction 215: Phosphorylation
ROR2 → ROR2 {phosphorylated} [cytoplasm]
Catalyst: GSK3A
PMID: 17986005

Reaction 216: Phosphorylation
PRKCQ → PRKCQ {phosphorylated} [cytoplasm]

Reaction 217: Phosphorylation
PRKCB → PRKCB {O-phospho-L-serine at 660} [cytoplasm]

Reaction 218: Phosphorylation
GSK3B → GSK3B {O-phospho-L-serine at 9} [cytoplasm]
Catalyst: GCKR
PMID: 16914735

Reaction 219: Phosphorylation
GSK3B → GSK3B {O-phospho-L-serine at 9} [cytoplasm]
Catalyst: ILK
PMID: 16799642

Reaction 220: Phosphorylation
JUN → JUN {phosphorylated} [Nucleus]

Reaction 221: Phosphorylation
SRC → SRC {phosphorylated} [Cytosol]

Genes (118): AKT1, APC, ARHGEF4, ARRB1, ARRB2, AXIN1, AXIN2, BCL9, BTRC, CCND1, CDH1, CDH2, CDK6, CHD7, CHRNA7, CSNK1A1, CSNK1D, CSNK1E, CTBP1, CTBP2, CTNNB1, DAAM1, DAB2, DIXDC1, DKK1, DVL1, DVL2, DVL3, FRAT1, FRAT2, FRZB, FZD1, FZD10, FZD2, FZD3, FZD4, FZD5, FZD6, FZD7, FZD8, FZD9, GCKR, GPC3, GSK3A, GSK3B, ILK, JUN, JUP, KL, KREMEN1, LEF1, LRP1, LRP5, LRP6, MAP2K4, MAP3K1, MAP3K4, MAP3K7, MAPK1, MAPK3, MAPK8, MARK2, MESD, NFATC2, NHERF1, NLK, PAX2, PI4K2A, PIN1, PIP5K1B, PPARG, PPP1CA, PPP1R1B, PPP2CA, PRKACA, PRKCA, PRKCB, PRKCD, PRKCE, PRKCG, PRKCH, PRKCQ, RAC1, RAF1, RHOA, ROR1, ROR2, RPS6KB2, RSPO1, RSPO2, RSPO3, RYK, SETDB1, SFRP1, SFRP2, SFRP4, SMAD1, SOX1, SRC, TCF3, TCF4, TCF7L2, WIF1, WNT1, WNT11, WNT2, WNT3, WNT3A, WNT4, WNT5A, WNT5B, WNT6, WNT7A, WNT7B, WNT9A, WNT9B, YES1, YWHAB